Organism: Ajellomyces dermatitidis (strain ER-3 / ATCC MYA-2586) (Blastomyces dermatitidis)

Sub-pathway: L-ornithine and N-acetyl-L-glutamate from L-glutamate and N(2)-acetyl-L-ornithine (cyclic)
Step 1 of 1: Arginine biosynthesis bifunctional protein ArgJ, mitochondrial, gene BDCG_09234, UniProt C5GXZ4, EC 2.3.1.35, 2.3.1.1
  N(2)-acetyl-L-ornithine + L-glutamate = N-acetyl-L-glutamate + L-ornithine [RHEA:15349]
  L-glutamate + acetyl-CoA = N-acetyl-L-glutamate + CoA + H(+) [RHEA:24292]
  Location: Mitochondrion matrix
  Function: Catalyzes two activities which are involved in the cyclic version of arginine biosynthesis: the synthesis of acetylglutamate from glutamate and acetyl-CoA, and of ornithine by transacetylation between acetylornithine and glutamate.
  Evidence for the pathway: by sequence model

Sub-pathway: N(2)-acetyl-L-ornithine from L-glutamate
Step 1 of 4: Arginine biosynthesis bifunctional protein ArgJ, mitochondrial, gene BDCG_09234, UniProt C5GXZ4, EC 2.3.1.35, 2.3.1.1
  N(2)-acetyl-L-ornithine + L-glutamate = N-acetyl-L-glutamate + L-ornithine [RHEA:15349]
  L-glutamate + acetyl-CoA = N-acetyl-L-glutamate + CoA + H(+) [RHEA:24292]
  Location: Mitochondrion matrix
  Function: Catalyzes two activities which are involved in the cyclic version of arginine biosynthesis: the synthesis of acetylglutamate from glutamate and acetyl-CoA, and of ornithine by transacetylation between acetylornithine and glutamate.
  Evidence for the pathway: by sequence model

Pathway: L-arginine biosynthesis (amino-acid biosynthesis) in Ajellomyces dermatitidis (strain ER-3 / ATCC MYA-2586) (Blastomyces dermatitidis).
